# Glyceraldehyde-3-phosphate dehydrogenase (Glyceraldehyde-3-phosphate dehydrogenase 1, TDH1, UniProt P00360)

Organism: Saccharomyces cerevisiae S288C
EC: 1.2.1.12
Copies in the complex: 4

## Reactions catalysed
D-Glyceraldehyde 3-phosphate + NAD + Phosphoric acid <=> Glyceric acid 1,3-biphosphate + NADH